Organism: Xenopus tropicalis (Western clawed frog) (Silurana tropicalis)

Member: Cytoplasmic tRNA 2-thiolation protein 1, gene ctu1, UniProt Q5FW05, EC 2.7.7.-
  Location: Cytoplasm
  Function: Plays a central role in 2-thiolation of mcm(5)S(2)U at tRNA wobble positions of tRNA(Lys), tRNA(Glu) and tRNA(Gln). Directly binds tRNAs and probably acts by catalyzing adenylation of tRNAs, an intermediate required for 2-thiolation. It is unclear whether it acts as a sulfurtransferase that transfers sulfur from thiocarboxylated urm1 onto the uridine of tRNAs at wobble position.
  Evidence for the pathway: by sequence model
Member: Cytoplasmic tRNA 2-thiolation protein 2, gene ctu2, UniProt Q28ES8
  Location: Cytoplasm
  Function: Plays a central role in 2-thiolation of mcm(5)S(2)U at tRNA wobble positions of tRNA(Lys), tRNA(Glu) and tRNA(Gln). May act by forming a heterodimer with ctu1/atpbd3 that ligates sulfur from thiocarboxylated urm1 onto the uridine of tRNAs at wobble position.
  Evidence for the pathway: by sequence model
Member: Elongator complex protein 2, gene elp2, UniProt Q5EBD9
  Location: Cytoplasm. Nucleus
  Function: Component of the elongator complex which is required for multiple tRNA modifications, including mcm5U (5-methoxycarbonylmethyl uridine), mcm5s2U (5-methoxycarbonylmethyl-2-thiouridine), and ncm5U (5-carbamoylmethyl uridine). The elongator complex catalyzes the formation of carboxymethyluridine in the wobble base at position 34 in tRNAs.
  Evidence for the pathway: by similarity
Member: Elongator complex protein 3, gene elp3, UniProt Q6NVL5, EC 2.3.1.311
  uridine(34) in tRNA + acetyl-CoA + S-adenosyl-L-methionine + H2O => 5-(carboxymethyl)uridine(34) in tRNA + 5'-deoxyadenosine + L-methionine + CoA + 2 H(+) [RHEA:61020]
  Cofactors: [4Fe-4S] cluster
  Location: Cytoplasm. Nucleus
  Evidence for the pathway: by similarity
Member: Elongator complex protein 6, gene elp6, UniProt Q28CX0
  Location: Cytoplasm. Nucleus
  Function: Component of the elongator complex which is required for multiple tRNA modifications, including mcm5U (5-methoxycarbonylmethyl uridine), mcm5s2U (5-methoxycarbonylmethyl-2-thiouridine), and ncm5U (5-carbamoylmethyl uridine) (By similarity). The elongator complex catalyzes formation of carboxymethyluridine in the wobble base at position 34 in tRNAs (By similarity).
  Evidence for the pathway: by similarity

Pathway: 5-methoxycarbonylmethyl-2-thiouridine-tRNA biosynthesis (trna modification) in Xenopus tropicalis (Western clawed frog) (Silurana tropicalis).
